Relations of Homo sapiens DUX4L9 in Comparative Toxicogenomics Database, through Pathway Commons

DUX4L9 is affected by calcitriol [PMID 21592394]; testosterone [PMID 21592394].